VPS33A
Organism: Homo sapiens
Identifier: Q96AX1
Protein name: Vacuolar protein sorting-associated protein 33A

Regulation collected from pathway and interaction resources:
- Binding partners, no direction known: UVRAG [HINT, SPIKE; PMID 20562859, 24554770]; VPS11 [HINT, HPRD, IntAct; PMID 11382755, 26496610, 29778605, 33961781, 35271311]; VPS16 [HINT, HPRD, IntAct, Lit-BM-17; PMID 20190753, 23901104, 25783203, 26496610, 29778605, 33422265, 33961781, 35271311, 11382755, 26463206]; VPS18 [HINT, HPRD, IntAct; PMID 11382755, 24554770, 25783203, 26496610]

Intercellular roles and location: intracellular, transmembrane